A KEGG ortholog group

## Reactions catalysed
- Estradiol-17beta + NAD+ <=> Estrone + NADH + H+ (R02352)
- Estradiol-17beta + NADP+ <=> Estrone + NADPH + H+ (R02353)
- Estriol + NAD+ <=> 16alpha-Hydroxyestrone + NADH + H+ (R04681)
- Estriol + NADP+ <=> 16alpha-Hydroxyestrone + NADPH + H+ (R04682)
- 11beta,17beta-Dihydroxy-4-androsten-3-one + NAD+ <=> 11beta-Hydroxyandrost-4-ene-3,17-dione + NADH + H+ (R08945)
- 11beta,17beta-Dihydroxy-4-androsten-3-one + NADP+ <=> 11beta-Hydroxyandrost-4-ene-3,17-dione + NADPH + H+ (R08980)

## Pathways
- Steroid hormone biosynthesis (map00140)
- Metabolic pathways (map01100)
- map04900 (map04900)
- Ovarian steroidogenesis (map04913)

## Functional classification
- Enzymes > 1. Oxidoreductases > 1.1  Acting on the CH-OH group of donors > 1.1.1  With NAD+ or NADP+ as acceptor > 1.1.1.62  this ortholog

Name of this ortholog: 17beta-estradiol 17-dehydrogenase
KEGG ortholog K00044
Symbol: HSD17B1
EC: 1.1.1.62

## Genes in model organisms
- Homo sapiens (human): HSD17B1
- Mus musculus (house mouse): Hsd17b1
- Rattus norvegicus (rat): Hsd17b1
- Danio rerio (zebrafish): hsd17b1

## Cross-references
- GO: 0004303

## References
- Saloniemi T et al. Activation of androgens by hydroxysteroid (17beta) dehydrogenase 1 in vivo as a cause of prenatal masculinization and ovarian benign serous cystadenomas. Mol Endocrinol 21:2627-36 (2007) doi:10.1210/me.2007-0144
- Peltoketo H et al. Complete amino acid sequence of human placental 17 beta-hydroxysteroid dehydrogenase deduced from cDNA. FEBS Lett 239:73-7 (1988) PMID:2846351
